Regulon: TrpR regulon
Species: Vibrio splendidus LGP32
Database: RegPrecise 3
Biological process: Tryptophan biosynthesis
Effector: Tryptophan
Regulator family: TrpR
Regulator locus tag: VS_0553
Regulog: TrpR - Vibrionales
Regulator type: Transcription factor
Regulation mode: repressor
Size: 7 genes in 2 operons
Method: comparative genomics reconstruction; positions are relative to the first gene's start codon

Regulated operons:
- trpE-trpD_a-trpD_b-trpC-trpB-trpA. Site: AAAACTAGTTAACTAGTACA at -317 (score 5.8). Genes: trpE (VS_1966): Anthranilate synthase, aminase component (EC 4.1.3.27); trpD_a (VS_1967): Anthranilate synthase, amidotransferase component (EC 4.1.3.27); trpD_b (VS_1968): Anthranilate phosphoribosyltransferase (EC 2.4.2.18); trpC (VS_1969): Indole-3-glycerol phosphate synthase (EC 4.1.1.48) / Phosphoribosylanthranilate isomerase (EC 5.3.1.24); trpB (VS_1970): Tryptophan synthase beta chain (EC 4.2.1.20); trpA (VS_1971): Tryptophan synthase alpha chain (EC 4.2.1.20).
- COG0733. Site: TGTACTTCTCAACTAGTTCA at -41 (score 5.5). Genes: COG0733 (VS_0706): Predicted tryptophan transporter, SNF family.
